CBC-fem-1 Ubiquitin Ligase complex
Organism: Caenorhabditis elegans
Complex Portal accession: CPX-3383
Also called: Cul2-RING ubiquitin ligase complex

Member of the CBC (Cullin-2-Elongin-B-Elongin-C) E3 ubiquitin ligase family. Complexes within this family mediate the ubiquitination and subsequent proteasomal degradation of target proteins involved in cell cycle progression, signal transduction, transcription and transcription-coupled nucleotide excision repair. The substrate recognition subunit binds substrates, positioning them for ubiquitination by ubiquitin-conjugating enzymes (E2s) that bind to the complex through the E3 ubiquitin ligase rbx-1 (Q23457). The complex plays a role in sex-determination, specifically regulating male sexual development. Promotes the proteasomal-mediated degradation of tra-1 (P34708), a transcription repressor of male-specific genes.

Properties: CUL2 complexes consist of a rigid scaffold formed by CUL2, the Rbx1/Roc1 RING finger subunit that binds the C-terminus of CUL2; the adaptor protein Elongin C, which is bound to the N-terminus of CUL2 and to the ubiquitin-like protein Elongin B; and a variable substrate recognition subunit that binds to Elongin C. FEM-1 functions as the substrate recognition subunit in this complex with FEM-2 and FEM-3 acting as cofactors that assemble with the complex and promote efficient ubiquitination.

Gene Ontology: ubiquitin-like protein ligase activity (GO:0061659); Cul2-RING ubiquitin ligase complex (GO:0031462); male sex determination (GO:0030238)

Components:
zinc(2+) (CHEBI:29105)
the complex Fem-2 phosphatase complex (CPX-3385)
elb-1 (UniProt G5ECR7)
cul-2 (Cullin-2, UniProt Q17390)
rbx-1 (RING-box protein 1, UniProt Q23457)
elc-1 (UniProt Q9BKS1)

All protein subunits: cul-2, elb-1, elc-1, fem-1, fem-2, fem-3, rbx-1
EC: 2.3.2.-
Evidence: physical interaction evidence used in manual assertion (ECO:0000353); intact:EBI-1998090
References: PMID 8824590, PMID 17609115